Regulation of T cell differentiation in thymus enabled by foxn1 Drer
Organism: Danio rerio
Type: Gene Ontology causal activity model

Activities:
1. activity of foxn1 [mutant phenotype: PMID 37724048]
   is causally upstream of or within regulation of T cell differentiation in thymus [mutant phenotype: PMID 37724048]

Gene products: foxn1